Organism: Salmonella typhi

Sub-pathway: L-homoserine from L-aspartate
Step 2 of 3: Aspartate-semialdehyde dehydrogenase, gene asd (STY4271), UniProt P0A1F9, EC 1.2.1.11
  L-aspartate 4-semialdehyde + phosphate + NADP(+) = 4-phospho-L-aspartate + NADPH + H(+) [RHEA:24284]
  Evidence for the pathway: by sequence model

Sub-pathway: L-methionine from L-homocysteine (MetE route)
Step 1 of 1: 5-methyltetrahydropteroyltriglutamate--homocysteine methyltransferase, gene metE (STY3594), UniProt Q8Z3B6, EC 2.1.1.14
  5-methyltetrahydropteroyltri-L-glutamate + L-homocysteine = tetrahydropteroyltri-L-glutamate + L-methionine [RHEA:21196]
  Cofactors: Zn(2+)
  Evidence for the pathway: by sequence model

Sub-pathway: O-succinyl-L-homoserine from L-homoserine
Step 1 of 1: Homoserine O-succinyltransferase, gene metAS (STY4400), UniProt Q8Z1W1, EC 2.3.1.46
  L-homoserine + succinyl-CoA = O-succinyl-L-homoserine + CoA [RHEA:22008]
  Location: Cytoplasm
  Function: Transfers a succinyl group from succinyl-CoA to L-homoserine, forming succinyl-L-homoserine.
  Evidence for the pathway: by sequence model

Pathway: L-methionine biosynthesis via de novo pathway (amino-acid biosynthesis) in Salmonella typhi.
